Reaction: 1-hexadecanoyl,2-(11Z)-octadecenoyl-sn-glycerol 3-phosphate + CoA = (11Z)-octadecenoyl-CoA + 1-hexadecanoyl-sn-glycerol 3-phosphate
Not balanced or not checked.
Compounds:
- 1-hexadecanoyl,2-(11Z)-octadecenoyl-sn-glycerol 3-phosphate (MNXM145834; biggM:pa16018111Z)
- CoA (MNXM727276; chebi:57287), C21H32N7O16P3S, charge -4, SMILES CC(C)(COP(=O)([O-])OP(=O)([O-])OC[C@H]1O[C@@H](N2C=NC3=C2N=CN=C3N)[C@H](O)[C@@H]1OP(=O)([O-])[O-])[C@@H](O)C(=O)NCCC(=O)NCCS
- (11Z)-octadecenoyl-CoA (MNXM728520; chebi:75121), C39H64N7O17P3S, charge -4, SMILES CCCCCC/C=C\CCCCCCCCCC(=O)SCCNC(=O)CCNC(=O)[C@H](O)C(C)(C)COP(=O)([O-])OP(=O)([O-])OC[C@H]1O[C@@H](N2C=NC3=C2N=CN=C3N)[C@H](O)[C@@H]1OP(=O)([O-])[O-]
- 1-hexadecanoyl-sn-glycerol 3-phosphate (MNXM732966; seedM:cpd15327)

The same reaction in each source database:
- ModelSEED: 1-hexadecanoyl-sn-glycerol 3-phosphate + (11Z)-octadecenoyl-coa = CoA + 1-hexadecanoyl,2-(11Z)-octadecenoyl-sn-glycerol 3-phosphate

Names: 1-hexadecanoyl-sn-glycerol 3-phosphate O-acyltransferase ((11Z)-C18:1) (CoA substrate); R_AGPATCOA16018111Z

Source identifiers: ModelSEED rxn34856
MetaNetX MNXR180740
